Target: PPP1R11
Organism: Homo sapiens
Identifier: O60927
Protein name: E3 ubiquitin-protein ligase PPP1R11

Regulation collected from pathway and interaction resources:
- Binding partners, no direction known: PPP1CA [HINT, HPRD; PMID 28330616, 33961781, 37002212, 38042495, 9843442]; PPP1CB [HINT, HuRI, IntAct, SPIKE; PMID 17353931, 26496610, 27880917, 28330616, 32296183, 17145710]; PPP1CC [HINT, HuRI, IntAct; PMID 24366813, 28330616, 33961781, 34824462, 32296183]

Intercellular roles and location: intracellular
NetPath pathways: Thymic stromal lymphopoietin (TSLP)